Organism: Mus musculus
Source: TRRUST v2
Content: regulatory links found by sentence-based text mining and checked by hand

Repressed targets (1):
- Myog (myogenin): PMID 21625269

Transcription factor: Zbtb38 (zinc finger and BTB domain containing 38)
